Taok2 (MGI:MGI:1915919)
Organism: Mus musculus
Type: Gene Ontology causal activity model

Other statements:
- Taok2 (part of signaling receptor complex) [sequence orthology: PMID 23382219]